Organism: Oceanobacillus iheyensis (strain DSM 14371 / CIP 107618 / JCM 11309 / KCTC 3954 / HTE831)

Sub-pathway: L-leucine from 3-methyl-2-oxobutanoate
Step 1 of 4: 2-isopropylmalate synthase, gene leuA (OB2620), UniProt Q8EN67, EC 2.3.3.13
  3-methyl-2-oxobutanoate + acetyl-CoA + H2O = (2S)-2-isopropylmalate + CoA + H(+) [RHEA:21524]
  Cofactors: Mn(2+)
  Location: Cytoplasm
  Evidence for the pathway: by sequence model
Step 2 of 4: 3-isopropylmalate dehydratase large subunit, gene leuC (OB2618), UniProt Q8EN69, EC 4.2.1.33
  (2R,3S)-3-isopropylmalate = (2S)-2-isopropylmalate [RHEA:32287]
  Cofactors: [4Fe-4S] cluster
  Evidence for the pathway: by sequence model
Step 2 of 4: 3-isopropylmalate dehydratase small subunit, gene leuD (OB2617), UniProt Q8EN70, EC 4.2.1.33
  (2R,3S)-3-isopropylmalate = (2S)-2-isopropylmalate [RHEA:32287]
  Function: Catalyzes the isomerization between 2-isopropylmalate and 3-isopropylmalate, via the formation of 2-isopropylmaleate.
  Evidence for the pathway: by sequence model
Step 3 of 4: 3-isopropylmalate dehydrogenase, gene leuB (OB2619), UniProt Q8EN68, EC 1.1.1.85
  (2R,3S)-3-isopropylmalate + NAD(+) = 4-methyl-2-oxopentanoate + CO2 + NADH [RHEA:32271]
  Cofactors: Mg(2+), Mn(2+)
  Location: Cytoplasm
  Evidence for the pathway: by sequence model

Pathway: L-leucine biosynthesis (amino-acid biosynthesis) in Oceanobacillus iheyensis (strain DSM 14371 / CIP 107618 / JCM 11309 / KCTC 3954 / HTE831).
